MNXR166888: reaction in the MetaNetX namespace

Reaction: hexadecanoate (MNXM108) + H(+) (MNXM1) + lanosterol (MNXM736942) = lanosteryl hexadecanoate (MNXM97250) + H2O (WATER)
Mass and charge balanced.
Compounds:
- hexadecanoate (MNXM108; chebi:7896), C16H31O2, charge -1, SMILES CCCCCCCCCCCCCCCC(=O)[O-]
- H(+) (MNXM1; mnx:PROTON), H, charge 1, SMILES [H+]
- lanosterol (MNXM736942; chebi:16521), C30H50O, charge 0, SMILES CC(C)=CCC[C@@H](C)[C@H]1CC[C@@]2(C)C3=C(CC[C@]12C)[C@@]1(C)CC[C@H](O)C(C)(C)[C@@H]1CC3
- lanosteryl hexadecanoate (MNXM97250; chebi:64975), C46H80O2, charge 0, SMILES CCCCCCCCCCCCCCCC(=O)O[C@H]1CC[C@]2(C)C3=C(CC[C@H]2C1(C)C)[C@]1(C)CC[C@H]([C@H](C)CCC=C(C)C)[C@@]1(C)CC3
- H2O (WATER; mnx:WATER), H2O, charge 0, SMILES [H]O[H]

The same reaction in each source database:
- Rhea 33547: lanosteryl hexadecanoate + H2O = lanosterol + hexadecanoate + H(+)
